ERK1/2
Type: protein family
Organism: Homo sapiens
Identifier: SIGNOR-PF1
Members: MAPK3, MAPK1

Targets:
1. ERK1/2 (protein family) up-regulates Differentiation (phenotype) (indirect). PMID 19819937
2. ERK1/2 (protein family) up-regulates Fibrosis (phenotype) (indirect). PMID 18483217
3. ERK1/2 (protein family) up-regulates the quantity of IL10 (indirect). PMID 26208884
4. ERK1/2 (protein family) up-regulates Macrophage_differentiation (phenotype) (indirect). PMID 24890514
5. ERK1/2 (protein family) up-regulates Neurogenesis (phenotype) (indirect). PMID 12676795
6. ERK1/2 (protein family) up-regulates Proliferation (phenotype) (indirect). PMID 11602185, PMID 24743741, PMID 20219869, PMID 19819937
7. ERK1/2 (protein family) up-regulates Survival (phenotype) (indirect). PMID 15526160, PMID 11602185
8. ERK1/2 (protein family) down-regulates MAPK14 (indirect). PMID 11842088
9. ERK1/2 (protein family) down-regulates T-reg_differentiation (phenotype) (indirect). PMID 23620016, PMID 21364186
10. ERK1/2 (protein family) up-regulates ABI1 by phosphorylation. PMID 21419341
11. ERK1/2 (protein family) up-regulates ADAM17 by phosphorylation at Thr735. PMID 12058067
12. ERK1/2 (protein family) up-regulates the activity of ALOX5 by phosphorylation at Ser664, Ser272. PMID 12670876
13. ERK1/2 (protein family) up-regulates AP1 (complex) by phosphorylation at Thr331, Ser374, Thr232, Thr325. PMID 12972619, PMID 7816602
14. ERK1/2 (protein family) up-regulates the activity of ARHGAP31 by phosphorylation at Thr789. PMID 16024771
15. ERK1/2 (protein family) up-regulates ARHGEF2 by phosphorylation. PMID 18211802
16. ERK1/2 (protein family) up-regulates the activity of ARRB2 by phosphorylation at Ser14, Thr276. PMID 26324936
17. ERK1/2 (protein family) up-regulates the activity of ASB2 by phosphorylation at Ser371. PMID 24044920
18. ERK1/2 (protein family) up-regulates ATF2 by phosphorylation at Thr69. PMID 20068231
19. ERK1/2 (protein family) up-regulates the activity of BAG3 by phosphorylation at Thr285, Ser289. PMID 27659916
20. ERK1/2 (protein family) stabilizes BCL2 by phosphorylation at Ser70, Ser87, Thr56, Thr74. PMID 10677502, PMID 10669763
21. ERK1/2 (protein family) up-regulates the activity of CACNA1B by phosphorylation at Ser446. PMID 16406008
22. ERK1/2 (protein family) up-regulates the activity of CACNB1 by phosphorylation at Ser348, Ser161. PMID 16406008
23. ERK1/2 (protein family) up-regulates the activity of CAD by phosphorylation at Thr456. PMID 17485345
24. ERK1/2 (protein family) up-regulates CAPN2 by phosphorylation. PMID 14993287
25. ERK1/2 (protein family) up-regulates the activity of CDCA5 by phosphorylation at Ser79, Ser209. PMID 20551060
26. ERK1/2 (protein family) up-regulates CDK2 by phosphorylation at Thr160; target in CyclinE/CDK2. PMID 12359725
27. ERK1/2 (protein family) up-regulates CDKN1B by phosphorylation at Ser10, Ser178. PMID 10831586
28. ERK1/2 (protein family) up-regulates the activity of CEBPB by phosphorylation at Thr235. PMID 19723873
29. ERK1/2 (protein family) up-regulates CSNK2A1 by phosphorylation at Ser362, Thr360. PMID 19941816
30. ERK1/2 (protein family) up-regulates CTTN by phosphorylation. PMID 20444238
31. ERK1/2 (protein family) up-regulates the activity of DHPS by phosphorylation at Ser233. PMID 32989218
32. ERK1/2 (protein family) stabilizes DIAPH1 by phosphorylation at Thr768. PMID 23325789
33. ERK1/2 (protein family) up-regulates the activity of DNM1L by phosphorylation at Ser616. PMID 25658205
34. ERK1/2 (protein family) up-regulates the activity of E2F1 by phosphorylation. PMID 23616010
35. ERK1/2 (protein family) up-regulates ELK1 by phosphorylation at Ser383, Ser324, Thr336, Ser389, Ser422. PMID 7618106, PMID 7889942
36. ERK1/2 (protein family) up-regulates the activity of ELK1 by phosphorylation. PMID 23616010
37. ERK1/2 (protein family) up-regulates EP300 by phosphorylation at Ser2366, Ser2279, Ser2315. PMID 17623675
38. ERK1/2 (protein family) up-regulates ESR1 by phosphorylation at Ser106, Ser104, Ser118. PMID 17615152
39. ERK1/2 (protein family) up-regulates the activity of FOS by phosphorylation at Thr325, Ser374, Ser362, Thr331. PMID 12972619, PMID 16055710
40. ERK1/2 (protein family) up-regulates FOS by phosphorylation at Thr232. PMID 21561061, PMID 7816602
41. ERK1/2 (protein family) up-regulates the activity of GAB1 by phosphorylation at Thr312, Ser597, Ser454, Thr476. PMID 15379552
42. ERK1/2 (protein family) up-regulates GAB2 by phosphorylation. PMID 15356145
43. ERK1/2 (protein family) up-regulates GRB10 by phosphorylation. PMID 15952796
44. ERK1/2 (protein family) up-regulates the activity of GRIP1 by phosphorylation at Ser734. PMID 11301320
45. ERK1/2 (protein family) up-regulates GTF2I by phosphorylation. PMID 10648599
46. ERK1/2 (protein family) up-regulates HDAC6 by phosphorylation at Ser1035, Thr1031. PMID 24089523
47. ERK1/2 (protein family) up-regulates the activity of HECTD3 by phosphorylation at Thr157. PMID 28716524
48. ERK1/2 (protein family) up-regulates HIF1A by phosphorylation. PMID 18519666
49. ERK1/2 (protein family) up-regulates HNRNPK by phosphorylation at Ser353. PMID 11259409
50. ERK1/2 (protein family) up-regulates IL16 by phosphorylation. PMID 14768064
51. ERK1/2 (protein family) up-regulates the activity of IRX2 by phosphorylation. PMID 15133517
52. ERK1/2 (protein family) up-regulates the activity of JUN by phosphorylation. PMID 23616010, PMID 12509763
53. ERK1/2 (protein family) up-regulates JUND by phosphorylation. PMID 22327296
54. ERK1/2 (protein family) up-regulates the activity of LCK by phosphorylation. PMID 8618896
55. ERK1/2 (protein family) up-regulates the activity of LIPE by phosphorylation. PMID 11581251
56. ERK1/2 (protein family) up-regulates LRP6 by phosphorylation. PMID 20974802
57. ERK1/2 (protein family) up-regulates the activity of MAPK3 by phosphorylation at Thr207. PMID 19060905
58. ERK1/2 (protein family) up-regulates MAPKAPK2 by phosphorylation. PMID 14967450
59. ERK1/2 (protein family) up-regulates the activity of MARS1 by phosphorylation at Ser825, Ser209. PMID 25097229
60. ERK1/2 (protein family) up-regulates MCL1 by phosphorylation. PMID 18676833
61. ERK1/2 (protein family) up-regulates MED1 by phosphorylation. PMID 12356758
62. ERK1/2 (protein family) stabilizes METTL3 by phosphorylation at Ser525, Ser43, Ser50. PMID 33217317
63. ERK1/2 (protein family) up-regulates the activity of MFN1 by phosphorylation at Thr562. PMID 25801171
64. ERK1/2 (protein family) up-regulates the activity of MKNK1 by phosphorylation at Thr250, Thr255. PMID 9155018, PMID 17130135
65. ERK1/2 (protein family) up-regulates MKNK2 by phosphorylation. PMID 9155017
66. ERK1/2 (protein family) stabilizes MYC by phosphorylation at Ser62. PMID 11018017
67. ERK1/2 (protein family) up-regulates NCF1 by phosphorylation. PMID 16778989
68. ERK1/2 (protein family) up-regulates NCOA1 by phosphorylation. PMID 12163482
69. ERK1/2 (protein family) up-regulates NFATC4 by phosphorylation. PMID 15657420
70. ERK1/2 (protein family) up-regulates the activity of PAPOLA by phosphorylation at Ser545, Ser537, Ser558. PMID 34048556
71. ERK1/2 (protein family) up-regulates PARP1 by phosphorylation at Thr373, Ser372. PMID 16627622
72. ERK1/2 (protein family) stabilizes PCBP2 by phosphorylation at Ser173. PMID 17475908
73. ERK1/2 (protein family) up-regulates PLA2G4A by phosphorylation. PMID 8381049
74. ERK1/2 (protein family) up-regulates the activity of PLCB1 by phosphorylation. PMID 11287604
75. ERK1/2 (protein family) up-regulates PML by phosphorylation. PMID 15093545
76. ERK1/2 (protein family) up-regulates the activity of PPARA by phosphorylation. PMID 10187842
77. ERK1/2 (protein family) up-regulates the activity of PPARG by phosphorylation at Ser112. PMID 11733495
78. ERK1/2 (protein family) increases the expression of PPARG by phosphorylation. PMID 12270934
79. ERK1/2 (protein family) up-regulates the activity of PTPN7 by phosphorylation. PMID 16226275
80. ERK1/2 (protein family) up-regulates the activity of PTPRR by phosphorylation. PMID 11493009
81. ERK1/2 (protein family) up-regulates PTTG1 by phosphorylation. PMID 10906323
82. ERK1/2 (protein family) up-regulates the activity of RCAN1 by phosphorylation. PMID 12063245
83. ERK1/2 (protein family) up-regulates the activity of RHOA by phosphorylation at Ser88, Thr100. PMID 26816343
84. ERK1/2 (protein family) up-regulates the activity of RPS6K (protein family) by phosphorylation at Ser363, Ser732, Ser221, Thr573, Ser380, Thr359. PMID 9430688
85. ERK1/2 (protein family) up-regulates the activity of RPS6KA1 by phosphorylation at Thr573, Ser732, Ser221, Thr359, Ser363, Ser380. PMID 9430688
86. ERK1/2 (protein family) up-regulates RPS6KA2 by phosphorylation. PMID 8939914
87. ERK1/2 (protein family) up-regulates RPS6KA3 by phosphorylation at Ser227, Thr577. PMID 10980595, PMID 19282669
88. ERK1/2 (protein family) up-regulates RPS6KA5 by phosphorylation at Ser360, Thr581. PMID 18267068
89. ERK1/2 (protein family) up-regulates the activity of RPS6KA5 by phosphorylation at Ser376. PMID 15568999
90. ERK1/2 (protein family) up-regulates the activity of RPS6KB1 by phosphorylation. PMID 14967450
91. ERK1/2 (protein family) up-regulates the activity of RPTOR by phosphorylation at Ser863; target in mTORC1. PMID 21071439
92. ERK1/2 (protein family) up-regulates the activity of RRAS by phosphorylation at Ser186, Ser201. PMID 27086924
93. ERK1/2 (protein family) up-regulates the activity of RUNX1 by phosphorylation at Ser276. PMID 16046550
94. ERK1/2 (protein family) up-regulates RUNX1 by phosphorylation at Thr273, Ser266, Ser249. PMID 16046550
95. ERK1/2 (protein family) up-regulates SMAD2 by phosphorylation at Ser245, Ser255, Ser250, Thr8, Thr220. PMID 10197981, PMID 26194464, PMID 12193595
96. ERK1/2 (protein family) up-regulates SMAD4 by phosphorylation at Thr277. PMID 12801888
97. ERK1/2 (protein family) up-regulates the activity of SP1 by phosphorylation. PMID 23616010
98. ERK1/2 (protein family) up-regulates SP3 by phosphorylation. PMID 17685427
99. ERK1/2 (protein family) up-regulates SPHK1 by phosphorylation at Ser225. PMID 14532121
100. ERK1/2 (protein family) up-regulates SPHK2 by phosphorylation. PMID 17311928
101. ERK1/2 (protein family) up-regulates SREBF1 by phosphorylation at Ser117. PMID 10915800
102. ERK1/2 (protein family) up-regulates SREBF2 by phosphorylation. PMID 14988395
103. ERK1/2 (protein family) up-regulates STAT5A by phosphorylation. PMID 10194762
104. ERK1/2 (protein family) up-regulates TH by phosphorylation. PMID 7901013
105. ERK1/2 (protein family) up-regulates TWIST1 by phosphorylation. PMID 21502402
106. ERK1/2 (protein family) down-regulates AMPH by phosphorylation. PMID 15262992
107. ERK1/2 (protein family) down-regulates AR by phosphorylation at Ser516. PMID 18511414
108. ERK1/2 (protein family) down-regulates ARRB1 by phosphorylation. PMID 10347142
109. ERK1/2 (protein family) down-regulates the activity of BAD by phosphorylation. PMID 8929531
110. ERK1/2 (protein family) down-regulates the activity of BANP by phosphorylation at Thr337, Thr352. PMID 26080397
111. ERK1/2 (protein family) destabilizes BCL2L11 by phosphorylation. PMID 15486195
112. ERK1/2 (protein family) down-regulates BCL6 by phosphorylation. PMID 9649500
113. ERK1/2 (protein family) down-regulates BRAF by phosphorylation at Thr401. PMID 21135229
114. ERK1/2 (protein family) down-regulates the activity of BRAF by phosphorylation at Ser151. PMID 21478863
115. ERK1/2 (protein family) down-regulates CALD1 by phosphorylation. PMID 10514499
116. ERK1/2 (protein family) down-regulates CASP8 by phosphorylation at Ser387. PMID 24342355
117. ERK1/2 (protein family) down-regulates the activity of CASP9 by phosphorylation. PMID 12792650
118. ERK1/2 (protein family) destabilizes CDKN1A by phosphorylation at Ser130, Thr57. PMID 19364816
119. ERK1/2 (protein family) down-regulates CIC by phosphorylation at Ser1409. PMID 21087211
120. ERK1/2 (protein family) down-regulates CIITA by phosphorylation. PMID 18245089
121. ERK1/2 (protein family) down-regulates DUSP1 by phosphorylation. PMID 16286470
122. ERK1/2 (protein family) down-regulates DUSP6 by phosphorylation. PMID 15632084
123. ERK1/2 (protein family) down-regulates EGFR by phosphorylation at Thr693. PMID 10816576
124. ERK1/2 (protein family) destabilizes EP300 by phosphorylation at Ser2039, Ser1038. PMID 24530506
125. ERK1/2 (protein family) down-regulates ETV6 by phosphorylation at Ser213. PMID 15060146
126. ERK1/2 (protein family) down-regulates FGFR1 by phosphorylation at Ser777. PMID 23405013
127. ERK1/2 (protein family) destabilizes FOXO (protein family) by phosphorylation. PMID 19282669
128. ERK1/2 (protein family) destabilizes FOXO3 by phosphorylation. PMID 19282669
129. ERK1/2 (protein family) destabilizes GABBR1 by phosphorylation at Ser868, Thr873. PMID 37686242
130. ERK1/2 (protein family) down-regulates the activity of GJA1 by phosphorylation. PMID 9535909
131. ERK1/2 (protein family) down-regulates the activity of GORASP1 by phosphorylation at Ser274. PMID 18762583
132. ERK1/2 (protein family) down-regulates GPHN by phosphorylation at Ser268. PMID 23408424
133. ERK1/2 (protein family) down-regulates the activity of GSK3B by phosphorylation at Ser9. PMID 28646232
134. ERK1/2 (protein family) down-regulates the activity of GSK3B/Axin/APC (complex) by phosphorylation. PMID 28646232
135. ERK1/2 (protein family) down-regulates the activity of H3-3A by phosphorylation at Ser29. PMID 11278789
136. ERK1/2 (protein family) down-regulates the activity of IRS1 by phosphorylation. PMID 12510059
137. ERK1/2 (protein family) down-regulates JAK2 by phosphorylation at Ser523. PMID 16705159
138. ERK1/2 (protein family) down-regulates KLC1 by phosphorylation. PMID 21385839
139. ERK1/2 (protein family) down-regulates LIFR by phosphorylation. PMID 7777512
140. ERK1/2 (protein family) destabilizes LIMA1 by phosphorylation at Ser362, Ser604. PMID 23188829
141. ERK1/2 (protein family) down-regulates the activity of MAP2K1 by phosphorylation at Thr292, Thr386. PMID 14993270, PMID 10567369
142. ERK1/2 (protein family) down-regulates MBP by phosphorylation. PMID 16401070
143. ERK1/2 (protein family) down-regulates the activity of MCRIP1 by phosphorylation. PMID 25728771
144. ERK1/2 (protein family) down-regulates the activity of MEK1/2 (protein family) by phosphorylation. PMID 10567369, PMID 14993270
145. ERK1/2 (protein family) down-regulates MITF by phosphorylation at Ser180. PMID 10673502
146. ERK1/2 (protein family) down-regulates MRTFA by phosphorylation. PMID 18694962
147. ERK1/2 (protein family) down-regulates MYB by phosphorylation at Ser532. PMID 8960373
148. ERK1/2 (protein family) down-regulates NOXA1 by phosphorylation. PMID 20230789
149. ERK1/2 (protein family) down-regulates NR3C1 by phosphorylation at Ser226. PMID 9199329
150. ERK1/2 (protein family) down-regulates the activity of NUP50 by phosphorylation at Ser315, Ser221. PMID 19767751
151. ERK1/2 (protein family) down-regulates PAK1 by phosphorylation. PMID 14993270
152. ERK1/2 (protein family) down-regulates the activity of PAX5 by phosphorylation at Ser189; Ser283. PMID 22593617
153. ERK1/2 (protein family) down-regulates PCYT1A by phosphorylation. PMID 15788406
154. ERK1/2 (protein family) down-regulates PDE4D by phosphorylation. PMID 10828059
155. ERK1/2 (protein family) down-regulates PGR by phosphorylation. PMID 10655479
156. ERK1/2 (protein family) down-regulates POLR2A by phosphorylation. PMID 14662762
157. ERK1/2 (protein family) down-regulates POU5F1 by phosphorylation. PMID 23024368
158. ERK1/2 (protein family) down-regulates PPP2R5C by phosphorylation. PMID 16456541
159. ERK1/2 (protein family) down-regulates RAF1 by phosphorylation at Ser301. PMID 9922370, PMID 16407412
160. ERK1/2 (protein family) down-regulates the activity of RAF1 by phosphorylation at Ser296, Ser289. PMID 15664191
161. ERK1/2 (protein family) destabilizes RAMAC by phosphorylation at Ser36. PMID 27452456
162. ERK1/2 (protein family) down-regulates the activity of RXRA by phosphorylation at Ser260, Thr82. PMID 17604322
163. ERK1/2 (protein family) destabilizes SCNN1B by phosphorylation. PMID 11805112
164. ERK1/2 (protein family) destabilizes SCNN1G by phosphorylation. PMID 11805112
165. ERK1/2 (protein family) down-regulates the activity of SHC4 by phosphorylation at Thr159. PMID 31121283
166. ERK1/2 (protein family) down-regulates SMAD1 by phosphorylation. PMID 10197981
167. ERK1/2 (protein family) down-regulates SMAD2 by phosphorylation. PMID 10197981
168. ERK1/2 (protein family) down-regulates SMAD3 by phosphorylation. PMID 10197981
169. ERK1/2 (protein family) down-regulates the activity of SOS1 by phosphorylation at Ser1197, Ser1132, Ser1167. PMID 20724475, PMID 8816480
170. ERK1/2 (protein family) down-regulates SOS1 by phosphorylation at Ser1193, Ser1178. PMID 20724475
171. ERK1/2 (protein family) down-regulates the activity of SOX10 by phosphorylation at Thr244, Thr240. PMID 29295999
172. ERK1/2 (protein family) down-regulates the activity of STK11 by phosphorylation at Ser428. PMID 25846811
173. ERK1/2 (protein family) down-regulates the activity of STMN1 by phosphorylation. PMID 9731215
174. ERK1/2 (protein family) destabilizes TCF3 by phosphorylation. PMID 14592976
175. ERK1/2 (protein family) down-regulates TFCP2 by phosphorylation. PMID 19237534
176. ERK1/2 (protein family) down-regulates the activity of THRB by phosphorylation. PMID 12809513
177. ERK1/2 (protein family) down-regulates TOB1 by phosphorylation. PMID 12050114
178. ERK1/2 (protein family) down-regulates TSC1 by phosphorylation. PMID 15851026
179. ERK1/2 (protein family) down-regulates the activity of TSC2 by phosphorylation at Ser540. PMID 19188143, PMID 15851026
180. ERK1/2 (protein family) down-regulates TSC2 by phosphorylation at Ser664. PMID 15851026
181. ERK1/2 (protein family) down-regulates UBTF by phosphorylation. PMID 11741541
182. ERK1/2 (protein family) destabilizes XBP1 by phosphorylation at Ser68, Ser181. PMID 23277279
183. ERK1/2 (protein family) down-regulates the activity of XPO5 by phosphorylation at Ser497, Ser416, Thr345. PMID 27846390
184. ERK1/2 (protein family) acts, with unknown effect, on APBB1 by phosphorylation. PMID 14697653
185. ERK1/2 (protein family) acts, with unknown effect, on ARHGAP26 by phosphorylation. PMID 9525907
186. ERK1/2 (protein family) acts, with unknown effect, on EWSR1 by phosphorylation. PMID 19076070
187. ERK1/2 (protein family) acts, with unknown effect, on KRT8 by phosphorylation. PMID 16554440
188. ERK1/2 (protein family) acts, with unknown effect, on NUP153 by phosphorylation. PMID 19767751
189. ERK1/2 (protein family) acts, with unknown effect, on RPS3 by phosphorylation. PMID 15950189
190. ERK1/2 (protein family) acts, with unknown effect, on SCRIB by phosphorylation at Ser1448, Ser853. PMID 20622900
191. ERK1/2 (protein family) acts, with unknown effect, on WWC1 by phosphorylation. PMID 24269383
192. ERK1/2 (protein family) acts, with unknown effect, on mTORC1 (complex) by phosphorylation. PMID 21071439
193. ERK1/2 (protein family) up-regulates CEBPA by transcriptional regulation (indirect). PMID 12270934
194. ERK1/2 (protein family) increases the expression of EGR1 by transcriptional regulation (indirect). PMID 11085989
195. ERK1/2 (protein family) increases the expression of SOX2 by transcriptional regulation. PMID 24942200
196. ERK1/2 (protein family) up-regulates SOX9 by transcriptional regulation (indirect). PMID 20457810